A compound

Properties
  Formula: C11H20O10
  Exact mass: 312.1056
  Mol weight: 312.27

The compound described above: 6-O-beta-D-Xylopyranosyl-D-glucose
KEGG compound C08245
Also called: Primeverose

Cross-references
  CAS: 26531-85-1
  PubChem: 10444
  ChEBI: 28784
  J-GLOBAL: J10.433G
